Cxcr6: innate immunity interactions
Curated in InnateDB. Organism: Mus musculus.

Cxcr6 interacts with CXCL16 (physical association). biophysical, PMID 11017100